Reaction: Reduced acceptor (MNXM1102419) + (11Z,14Z)-eicosadienoyl-CoA (MNXM1371294) + O2 (MNXM735438) = (5Z,11Z,14Z)-eicosatrienoyl-CoA (MNXM13595) + Acceptor (MNXM8975) + 2 H2O (WATER)
Not balanced or not checked.

The same reaction in each source database:
- KEGG: (11Z,14Z)-Icosadienoyl-CoA + Reduced acceptor + Oxygen <=> (5Z,11Z,14Z)-Icosa-5,11,14-trienoyl-CoA + Acceptor + 2 H2O

Names: (11Z,14Z)-icosadienoyl-CoA,acceptor:oxygen oxidoreductase (5,6 cis-dehydrogenating); acyl-CoA 5-desaturase
EC numbers: 1.14.19.37 (acyl-CoA 5-desaturase)
Source identifiers: KEGG R11057
MetaNetX MNXR114360
